Biosynthetic
pathway of F420
Equipping Saccharomyces cerevisiae with an Additional Redox Cofactor Allows F420-Dependent
Bioconversions in Yeast. Misun Lee, et al. ACS Synth Biol. 2024 Mar 15;13(3). PMC10949242, F1

Biosynthetic pathway of F420. The scheme is adapted from Bashiri et al.6 The pathway represents the F420 synthesis using 2-phosphenolpyruvate (PEP) as a precursor. F420 can also be synthesized using 2-phospho-l-lactate (2-PL) or 3-phospho-d-glycerate (3-PG), in which case the dehydro-F420-0 is not formed, therefore no reduction step to F420-0 is required.6,7 Generally, the Fbi-prefix is used for the enzymes from mycobacteria, and Cof-represents the homologues from archaea

Text mining of the figure suggests these Homo sapiens genes: MAB21L1, MTG1, FMN1, OFCC1, NT5C2, PAEP, PREP, PTPN22
